Pathway figure: Intracellular trafficking of plastid precursor proteins
Paper: Proteostasis and protein quality control in chloroplasts: mechanisms and novel insights related to protein mislocalization. Nicolaj Jeran, et al. J Exp Bot. 2025 Oct 01;76(15). PMC12485368, F1
Text mining of the figure suggests these Homo sapiens genes: BAG1

Caption: Intracellular trafficking of plastid precursor proteins. Key pathways and regulatory bottlenecks that, when disrupted, lead to the accumulation of mislocalized or orphan proteins are displayed. Nuclear-encoded plastid precursor proteins, such as those associated with Photosynthesis-Associated Nuclear Genes (PhANGs), are synthesized by cytosolic ribosomes. These proteins contain an N-terminal chloroplast transit peptide (cTP) that directs their import into the chloroplast. For proteins destined for the chloroplast lumen, an additional lumenal transit peptide (LTP) is required. Proper intracellular trafficking ensures that proteins reach their correct subcellular destinations, where they assemble into functional protein complexes (in blue). The plastid precursor response (PPR) plays a crucial role in managing plastid precursor proteins through a network of chaperones (e.g. HSC70-4), ubiquitin ligases (e.g. CHIP), the cytosolic ubiquitin–proteasome system (UPS), and, in the case of chloroplast outer envelope proteins, the CHLORAD system. Plastid-encoded protein subunits Ycf1 and Ycf2 are indicated in bold, while signalling mediators, such as GUN1-dependent retrograde signalling, are highlighted in yellow
